EC 4.4.1.1: cystathionine gamma-lyase (BRENDA) (part 8 of 9)
Reaction: 2-aminobut-2-enoate = 2-iminobutanoate

Subunits:
- x * 40000, SDS-PAGE; Aspergillus fumigatus [El-Sayed 2015a]
- x * 40000, SDS-PAGE, x * 41500, calculated; Oenococcus oeni [Knoll 2011]
- x * 41000, deduced from gene sequence; Lactococcus lactis [Dobric 2000]
- x * 44000, SDS-PAGE; Streptococcus mutans, Streptococcus salivarius, Streptococcus oralis, Streptococcus sobrinus, Streptococcus gordonii, Streptococcus anginosus [Yoshida 2002a, Yoshida 2002b]
- x * 45000, SDS-PAGE; Homo sapiens, Rattus norvegicus [You 2011, Lee 2014, Araki 2023]
- homodimer; Treponema denticola [Cellini 2005, Cellini 2004]
- homotetramer (In the three-dimensional structure of human CGL, two monomers contribute residues to each of the two active sites in the dimer, and two dimers come together to form a tetramer); Homo sapiens [Zhu 2008]
- octamer (8 * 20000, ultracentrifugation in presence of SDS); Rattus norvegicus [Churchich 1972]
- oligomer; Homo sapiens [Sun 2009]
- tetramer; Homo sapiens [Kraus 2009]
- tetramer (4 * 35000, SDS-PAGE); Limosilactobacillus fermentum [Smacchi 1998]
- tetramer (4 * 40000, SDS-PAGE); Limosilactobacillus reuteri [De Angelis 2002]
- tetramer (4 * 40000, SDS-PAGE in presence of a reducing agent); Mus musculus [Bikel 1978]
- tetramer (4 * 41000, SDS-PAGE); Streptomyces phaeochromogenes [Nagasawa 1984]
- tetramer (4 * 45000, SDS-PAGE); Rattus norvegicus [Braunstein 1984]
- tetramer (4 * 46000, calculated from sequence); Toxoplasma gondii [Maresi 2018]
- tetramer (4 * 52000, SDS-PAGE); Aspergillus carneus [El-Sayed 2015b]
- tetramer (crystallization data); Saccharomyces cerevisiae [Messerschmidt 2003]

Molecular weight:
- 140000 Da (non-denaturing PAGE, gel filtration); Limosilactobacillus fermentum [Smacchi 1998]
- 156000 Da (T67I CGL mutant); Homo sapiens [Zhu 2008]
- 156000 Da (wild-type, estimated for CGL from its retention time of 42.8 min); Homo sapiens [Zhu 2008]
- 160000 Da; Rattus norvegicus [Braunstein 1984]
- 160000 Da (gel filtration); Limosilactobacillus reuteri [De Angelis 2002]
- 160000 Da (glycerol density gradient centrifugation); Mus musculus [Bikel 1978]
- 160000 Da (light scattering); Rattus norvegicus [Churchich 1972]
- 162000 Da (gel filtration); Streptomyces phaeochromogenes [Nagasawa 1984]
- 166000 Da; Streptomyces phaeochromogenes [Nagasawa 1987]
- 168000 Da (equilibrium sedimentation); Streptomyces phaeochromogenes [Nagasawa 1984]
- 170000 Da (Q240E CGL mutant); Homo sapiens [Zhu 2008]
- 170000 Da (gel filtration); Toxoplasma gondii [Maresi 2018]
- 178000 Da (wild-type, molecular masses of both the T67I CGL (156 kDa) and the Q240E mutant (170 kDa) are comparable to that of wild-type CGL (167 kDa), indicating that both mutants exist as tetrameric proteins); Homo sapiens [Zhu 2008]
- 20000 Da (8 * 20000, ultracentrifugation in presence of SDS); Rattus norvegicus [Churchich 1972]
- 204000 Da (PAGE); Aspergillus carneus [El-Sayed 2015b]
- 35000 Da (4 * 35000, SDS-PAGE); Limosilactobacillus fermentum [Smacchi 1998]
- 39700 Da (the 44.5 kDa bands for variant 1 of CSE are detected in all arteries tested with Western blotting. CSE variant 2 is also detected at 39.7 kDa in a few arteries, but the band is not as intense and is not detected in most arteries); Homo sapiens [Webb 2008]
- 40000 Da (4 * 40000, SDS-PAGE); Limosilactobacillus reuteri [De Angelis 2002]
- 40000 Da (4 * 40000, SDS-PAGE in presence of a reducing agent); Mus musculus [Bikel 1978]
- 40000 Da (Western blot); Mus musculus, Ambystoma tigrinum [Pong 2007]
- 40000 Da (x * 40000, SDS-PAGE, x * 41500, calculated); Oenococcus oeni [Knoll 2011]
- 41000 Da (4 * 41000, SDS-PAGE); Streptomyces phaeochromogenes [Nagasawa 1984]
- 41000 Da (x * 41000, deduced from gene sequence); Lactococcus lactis [Dobric 2000]
- 41500 Da (x * 40000, SDS-PAGE, x * 41500, calculated); Oenococcus oeni [Knoll 2011]
- 42600 Da (SDS-PAGE); Xanthomonas oryzae pv. oryzae [Ngo 2008]
- 43000 Da (SDS-PAGE); Mus musculus [Zhu 2010]
- 43000 Da (Western blot); Homo sapiens, Rattus norvegicus [Patel 2009]
- 43000 Da (Western blot analysis, SDS-PAGE); Rattus norvegicus [Feng 2009]
- 43600 Da (calculated from cDNA sequence); Mus musculus [Ishii 2004]
- 43600 Da (deduced from SDS-PAGE); Homo sapiens [Lee 2009b]
- 44000 Da (SDS-PAGE); Mus musculus, Rattus norvegicus [Taniguchi 2009]
- 44000 Da (x * 44000, SDS-PAGE); Streptococcus mutans, Streptococcus salivarius, Streptococcus oralis, Streptococcus sobrinus, Streptococcus gordonii, Streptococcus anginosus [Yoshida 2002a, Yoshida 2002b]
- 44500 Da (SDS-PAGE); Oryctolagus cuniculus [Srilatha 2009]
- 44500 Da (the 44.5 kDa bands for variant 1 of CSE are detected in all arteries tested with Western blotting. CSE variant 2 is also detected at 39.7 kDa in a few arteries, but the band is not as intense and is not detected in most arteries); Homo sapiens [Webb 2008]
- 45000 Da (4 * 45000, SDS-PAGE); Rattus norvegicus [Braunstein 1984]
- 45000 Da (x * 45000, SDS-PAGE); Homo sapiens [You 2011, Lee 2014]
- 70000 Da (Western blot analysis); Rattus norvegicus [Siebert 2008]

pH optimum:
- 7-8; Saccharomyces cerevisiae [Farsi 2009]
- 7.2-7.8 (wild-type enzyme); Saccharomyces cerevisiae [Hopwood 2014]
- 7.4; Treponema denticola [Cellini 2005]
- 7.4 (assay at); Rattus norvegicus, Homo sapiens [Bridges 2012, Manna 2014]
- 7.5; Neurospora sp. [Flavin 1971]
- 7.8-8; Treponema denticola [Chu 1999]
- 8; Streptomyces phaeochromogenes, Limosilactobacillus fermentum, Lactococcus lactis, Limosilactobacillus reuteri [Yamada 1984, Smacchi 1998, Bruinenberg 1997, De Angelis 2002]
- 8 (0.1 M potassium phosphate buffer); Saccharomyces cerevisiae [Yamagata 2004]
- 8 (assay at); Leishmania mexicana, Leishmania major [Giordana 2014]
- 8 (substrate cystathionine); Oenococcus oeni [Knoll 2011]
- 8.1; Mus musculus [Bikel 1978]
- 8.7; Homo sapiens [Steegborn 1999]
- 8.9 (Tris-HCl); Oncorhynchus mykiss [Goto 2005]
- 9; Streptomyces phaeochromogenes, Toxoplasma gondii [Nagasawa 1984, Maresi 2018]
- 9 (alpha,gamma-elimination of L-cystathionine and L-homoserine); Streptomyces phaeochromogenes [Nagasawa 1987]

pH range:
- 5 (20% residual activity); Limosilactobacillus reuteri [De Angelis 2002]
- 5-8.5 (pH 5.0: about 60% of maximal activity, pH 8.5: about 55% of maximal activity); Limosilactobacillus fermentum [Smacchi 1998]
- 6 (40% residual activity); Limosilactobacillus reuteri [De Angelis 2002]
- 6.5 (substrate cystathionine, no activity below); Oenococcus oeni [Knoll 2011]
- 6.5-7.5; Cutaneotrichosporon jirovecii [Hassan 2007]
- 6.5-8.5 (pH 6.5: about 20% of maximal activity, pH 8.5: about 70% of maximal activity. No activity below pH 5.0 and above pH 9); Lactococcus lactis [Bruinenberg 1997]
- 8-9 (pH 8.0: about 85% of maximal activity, pH 9.0: about 50% of maximal activity); Homo sapiens [Steegborn 1999]
- 9 (90% residual activity); Limosilactobacillus reuteri [De Angelis 2002]

Temperature optimum:
- 25 °C (assay at); Saccharomyces cerevisiae [Hopwood 2014]
- 30 °C (0.1 M potassium phosphate buffer); Saccharomyces cerevisiae [Yamagata 2004]
- 35 °C; Limosilactobacillus reuteri [De Angelis 2002]
- 37 °C; Limosilactobacillus fermentum [Smacchi 1998]
- 37 °C (assay at); Rattus norvegicus, Homo sapiens, Leishmania mexicana, Leishmania major [Bridges 2012, Manna 2014, Giordana 2014]
- 40 °C; Toxoplasma gondii [Maresi 2018]
- 50 °C; Streptomyces phaeochromogenes [Nagasawa 1984]
- 50 °C (alpha,gamma-elimination of L-cystathionine and L-homoserine); Streptomyces phaeochromogenes [Nagasawa 1987]

Temperature range:
- 10-40 °C (10°C: about 35% of maximal activity, 40°C: rapid decrease of activity above); Limosilactobacillus fermentum [Smacchi 1998]
- 30-55 °C (0.1 M potassium phosphate buffer, pH 7.8, 0.2 mM pyridoxal-5'-phosphate and 1 mM EDTA); Saccharomyces cerevisiae [Yamagata 2004]

pI:
- 5 (isoelectric focusing); Limosilactobacillus reuteri [De Angelis 2002]

Thermal stability:
- 15 °C (5 min, enzyme maintains about 50% of activity); Limosilactobacillus reuteri [De Angelis 2002]
- 20 °C (20 h, stable); Limosilactobacillus fermentum [Smacchi 1998]
- 30 °C (half-life of free enzyme 5.31 h, of PEG-CGL 9.01 h, respectively); Aspergillus carneus [El-Sayed 2015b]
- 30-55 °C (rapid loss of activity at 60°C, 0.1 M potassium phosphate buffer, pH 7.8, 0.2 mM pyridoxal-5'-phosphate and 1 mM EDTA); Saccharomyces cerevisiae [Yamagata 2004]
- 40 °C (10 min, stable up to); Lactococcus lactis [Bruinenberg 1997]
- 40 °C (half-life of free enzyme 2.78 h, of PEG-CGL 3.1 h, respectively); Aspergillus carneus [El-Sayed 2015b]
- 50 °C (0.04 mM pyridoxal 5'-phosphate, 10 min, stable); Streptomyces phaeochromogenes [Nagasawa 1984]
- 50 °C (10 min, 75% loss of activity); Lactococcus lactis [Bruinenberg 1997]
- 55 °C (0.04 mM pyridoxal 5'-phosphate, 10 min, 15% loss of activity); Streptomyces phaeochromogenes [Nagasawa 1984]
- 55 °C (10 min, complete inactivation); Lactococcus lactis [Bruinenberg 1997]
- 55 °C (melting temeprature, apoenzyme); Toxoplasma gondii [Maresi 2018]
- 56 °C (stable up to); Oenococcus oeni [Knoll 2011]
- 60 °C (0.04 mM pyridoxal 5'-phosphate, 10 min, 50% loss of activity); Streptomyces phaeochromogenes [Nagasawa 1984]
- 60 °C (5 min, complete inactivation); Limosilactobacillus reuteri [De Angelis 2002]
- 65 °C (1 min, complete inactivation); Limosilactobacillus fermentum [Smacchi 1998]
- 70 °C (30 min, complete inactivation); Treponema denticola [Chu 1999]
- 71 °C (melting temperature, holoenzyme); Toxoplasma gondii [Maresi 2018]
- 73.3 °C (melting temperature, potassium phosphate buffer, pH 7.0-8.0); Aspergillus fumigatus [El-Sayed 2015a]
- 76.3 °C (melting temperature, MES or sodium phosphate buffer, pH 7.0); Aspergillus fumigatus [El-Sayed 2015a]

Stability:
- inactivation by cathepsins at various rates; Rattus norvegicus [Towatari 1978]
- no loss of activity after repeated freezing at -40°C and thawing; Lactococcus lactis [Bruinenberg 1997]

Storage:
- -20°C, in 45% glycerol solution, containing 10 mM potassium phosphate, pH 7.5, 0.02 mM pyridoxal 5'-phosphate, 0.12 mM EDTA, 0.2 mM DTT, stable for 2 months or more; Streptomyces phaeochromogenes [Nagasawa 1984]
- -20°C, stable for 90 days; Limosilactobacillus fermentum [Smacchi 1998]
- -40°C, stable for 4 months; Lactococcus lactis [Bruinenberg 1997]
- -50°C, potassium phosphate buffer, pH 7.5, enzyme stabilized by pyridoxal 5'-phosphate, EDTA, and dithiothreitol retains full activity for several months; Rattus norvegicus [Braunstein 1984]
- 4°C, 10 mM potassium phosphate, pH 7.5, containing 0.02 mM pyridoxal phosphate, 0.12 mM EDTA, 0.2 mM dithiothreitol stable for 2 weeks; Streptomyces phaeochromogenes [Nagasawa 1987, Nagasawa 1984]

Organic solvents:
- Ethanol (not inhibitory up to 15% v/v); Oenococcus oeni [Knoll 2011]

Crystal structure:
- crystals of two different shapes, plate-shaped and pyramid-shaped, diffract to 2.9 and 3.2 A resolution and belong to the primitive orthogonal space group P212121 and the tetragonal space group P41 (or P43), with unit-cell parameters a = 73.0, b = 144.9, c = 152.3 A and a = b = 78.2, c = 300.7 A, respectively. For the P212121 crystals, three or four monomers exist in the asymmetric unit with a corresponding VM of 3.02 or 2.26 A3/Da and a solvent content of 59.3 or 45.7%. For the P41 (or P43) crystals, four or five monomers exist in the asymmetric unit with a corresponding VM of 2.59 or 2.09 A3/Da and a solvent content of 52.5 or 40.6%; Xanthomonas oryzae pv. oryzae [Ngo 2008]
- molecular modeling and dynamics simulations. Enzyme has high conformational stability with high flexibility at the nonstructural regions; Aspergillus fumigatus [El-Sayed 2015a]
- molecular modeling of the external aldimine of wild-type in complex with L-cystathionine; Toxoplasma gondii [Maresi 2018]
- structures of mutant E59N/R119L/E339V with distinct reaction intermediates, including internal aldimine, substrate-bound, gem-diamine, and external aldimine forms. A locally unfolded active site correlates with inhibition of activity as a function of ionic strength; Homo sapiens [Yan 2017]
- using sitting drop and hanging drop vapor diffusion methods at room temperature; Homo sapiens [Sun 2009]

Cloning:
- enzyme expressionin HEK-293 cells, Hep-G2 cells and IMR-90 cells; Homo sapiens [Lee 2014]
- expressed in Escherichia coli; Xanthomonas oryzae pv. oryzae, Homo sapiens, Limosilactobacillus reuteri [Ngo 2008, Zhu 2008, Lo 2009, Sun 2009, Webb 2008, Huang 2009]
- expressed in Escherichia coli BL21(DE3) cells; Lacticaseibacillus casei, Homo sapiens [Irmler 2009, Chiku 2009]
- expressed in Escherichia coli DH5alpha cells; Rattus norvegicus [Araki 2023]
- expressed in Escherichia coli XL-1 cells; Homo sapiens [Kraus 2009]
- expression in Escherichia coli; Treponema denticola, Homo sapiens, Saccharomyces cerevisiae, Oenococcus oeni, Aspergillus fumigatus [Chu 1999, Steegborn 1999, Yamagata 1993, Yamagata 2004, Knoll 2011, El-Sayed 2015a]
- expression in Escherichia coli strain Sure R; Geotrichum candidum [Gente 2007]
- gene cys-16+, DNA and amino acid sequence determination and analysis, gene cys-16+ gene encodes a polypeptide of 417 amino acids with a highly conserved pyridoxal 5'-phosphate binding site and substrate-cofactor binding pocket; Neurospora crassa [Reveal 2012]
- gene LmjF35.3230 or Lmj_CGL, functional complementation of a CGL null mutant strain DELTA CYS3 of Saccharomyces cerevisiae; Leishmania major [Giordana 2014]
- overexpression in HEK-293, overexpression inhibits cell proliferation and DNA synthesis; Rattus norvegicus [Yang 2004]
- quantitative enzyme expression PCR analysis; Homo sapiens, Rattus norvegicus [Manna 2014]
- recombinant expression of His-tagged enzyme in Escherichia coli strain BL21(DE3) Codon Plus using expression vector pGEX-4T3/GST-CSE; Escherichia coli [Asimakopoulou 2013]
- semi-quantitative reverse transcription-PCR analysis; Arabidopsis thaliana [Jin 2011]
- site directed mutagenesis mutants, expression in Escherichia coli; Treponema denticola [Cellini 2004]
- the His-tagged enzyme is expressed in Escherichia coli KS1000 cells; Saccharomyces cerevisiae [Farsi 2009]
- transfection into HEK-293 cells; Homo sapiens, Mus musculus [Leucker 2017]
- use of Escherichia coli codon-optimized gene; Homo sapiens [Yan 2017]
- Y64A mutant; Treponema denticola [Cellini 2005]

Purification:
- ammonium sulfate precipitation, butyl-Toyopearl 650M resin column chromatography, and DEAE column chromatography; Saccharomyces cerevisiae [Farsi 2009]
- combination of Ni-NTA chromatography, anion exchange chromatography, and gel filtration steps; Homo sapiens [Zhu 2008]
- gel filtration; Homo sapiens [Sun 2009]
- glutathione Sepharose bead chromatography, gel filtration; Homo sapiens [Huang 2009]
- immobilization on aminohexyl-Sepharose; Saccharomyces cerevisiae [Yamagata 2004]
- Ni2+ affinity column chromatography, gel filtration; Lacticaseibacillus casei [Irmler 2009]
- purification by various chromatographic approaches; Aspergillus carneus [El-Sayed 2015b]
- recombinant His-tagged enzyme from Escherichia coli strain BL21(DE3) Codon Plus by metal affinity chromatography; Escherichia coli [Asimakopoulou 2013]
- Superdex S-200 gel filtration; Homo sapiens [Chiku 2009]

Application:
- H2S donors elicit pharmacological effect on ocular smooth muscle is of great interest and merits further investigation; Sus scrofa [Monjok 2008]
- H2S is a physiologic vasodilator and regulator of blood pressure; Mus musculus [Yang 2008]
- H2S might be a novel insulin resistance regulator; Rattus norvegicus [Feng 2009]
- insulin release is impaired in diabetic animals and inhibition of abnormally increased endogenous pancreatic H2S production in diabetes may represent a novel avenue for diabetes treatment; Rattus norvegicus [Wu 2009]
- agriculture (enzyme is an antibacterial drug-target protein against Xanthomonas oryzae pv. oryzae. Bacterial blight caused by Xanthomonas oryzae pv. oryzae is the most destructive bacterial disease of rice); Xanthomonas oryzae pv. oryzae [Ngo 2008]
- agriculture (infection with Pyrenopeziza brassicae led to increased LCD activity); Brassica napus [Bloem 2004]
- analysis (use in biosensor for measurement of L-cysteine); Cutaneotrichosporon jirovecii [Hassan 2007]
- biotechnology (use of strain as adjunct starter in cheese making); Limosilactobacillus reuteri [De Angelis 2002]
- medicine (CSE is not associated with dextran sulfate sodium-induced colitis in mice); Mus musculus, Rattus norvegicus [Taniguchi 2009]
- medicine (chronical treatment of rats with CGL inhibitor (DL)-propargylglycine or cystathionine beta-synthase inhibitor aminooxyacetic acid or a combination of both. Only the rats with combination therapy show a decrease in urinary sulfate excretion rate, which is associated with an increase in mean arterial pressure. Urine flow and sodium excretion are also increased in combination group as consequent to the increase in mean arterial pressure. Glomerular filtration rate does not alter due to these treatments, renal blood flow is lowered only in the combination group compared to the control group); Rattus norvegicus [Roy 2012]
- medicine (covalent binding of enzyme to polyethylene glycol moieties reduces the specific activity from 59.71 U/mg of free enzyme to 48.71 U/mg, with a PEGylation yield of 81.5 and 70.7% modification of surface epsilon-amino groups. The pH stability does not change upon modification, and at 50 ° C, the thermal stability of PEG-CGL is increased by 40% in comparison to free CGL. By in vitro proteolysis, PEG-CGL retains more than 50% of its initial activity compared to less than 10% of the free-CGL for acid protease for 30 min. The biochemical and hematological responses of rabbits indicate nil toxicity of free and PEG-CGL); Aspergillus carneus [El-Sayed 2015b]
- medicine (cumulative administration of L-cysteine causes a dose-dependent decrease in the amplitude of spontaneous contractions in nonlabouring and labouring myometrium strips. L-cysteine at high concentration increases the frequency of spontaneous contractions and induces tonic contraction. These effects of L-cysteine are blocked by inhibitors of cystathionen beta-synthase and cystathionine gamma-lyase. Pretreatment of myometrium strips with glibenclamide, an inhibitor of ATP-sensitive potassium channels, abolishes the inhibitory effect of L-cysteine on spontaneous contraction amplitude. The effects of L-cysteine on the amplitude of spontaneous contractions and baseline muscle tone are less potent in labouring tissues than that in nonlabouring strips); Homo sapiens [You 2011]
- medicine (enzyme participates in hydrogen sulfide production in the oral cavity); Streptococcus mutans, Streptococcus salivarius, Streptococcus oralis, Streptococcus sobrinus, Streptococcus gordonii, Streptococcus anginosus [Yoshida 2002a]
- medicine (high doses of pyridoxine could be an effective therapy for cystathioninuric patients harboring the T67I mutation and be somewhat less effective in ameliorating the symptoms associated with the Q240E mutation); Homo sapiens [Zhu 2008]
- medicine (inhibition of CSE expression and reduction in formation of the pro-inflammatory component of H(2)S activity contributes to the anti-inflammatory effect of dexamethasone in endotoxic shock. Whether H(2)S plays a part in the anti-inflammatory effect of this steroid in other forms of inflammation such as arthritis or asthma warrants further study); Rattus norvegicus [Li 2008b]
- medicine (inhibition of hydrogen sulfide synthesis attenuates chemokine production and protects mice against acute pancreatitis and associated lung injury); Mus musculus [Tamizhselvi 2008]
- medicine (molecular basis of cystathioninuria, MIM 219500, revealed by mutations of enzyme); Homo sapiens [Wang 2003]
- medicine (physiologic importance of increased expression and activity of enzyme during lactation); Rattus norvegicus [Barber 1999]
- nutrition (Lactobacillus fermentum is contained in the natural starter used for producing Parmesan cheese and as adventitious non-starter lactic acid bacteria. It also populates several Italian and Swiss cheeses. EC 4.4.1.1 is stable in the conditions of cheese ripening and may contribute to the biosynthesis of sulfur-containing compounds); Limosilactobacillus fermentum [Smacchi 1998]
- synthesis (effective at the end of trans-sulfuration pathway); Mus musculus, Oncorhynchus mykiss, Rattus norvegicus [Ishii 2004, Goto 2005, Yang 2004]
- synthesis (effective in detoxification and biotransformation of Se); Mus musculus [Okuno 2006]

References:
[Braunstein 1984] Braunstein, A.E.; Goryachenkova, E.V. The beta-replacement-specific pyridoxal-P-dependent lyases (1984), Adv. Enzymol. Relat. Areas Mol. Biol., 56, 1-89.
[Nagasawa 1987] Nagasawa, T.; Kanzaki, H.; Yamada, H. Cystathionine gamma-lyase from Streptomyces phaeochromogenes (1987), Methods Enzymol., 143, 486-492.
[Flavin 1971] Flavin, M.; Slaughter, C. gamma-Cystathionase (Neurospora) (1971), Methods Enzymol., 17B, 433-439.
[Towatari 1978] Towatari, T.; Tanaka, K.; Yoshikawa, D.; Katunuma, N. Purification and properties of a new cathepsin from rat liver (1978), J. Biochem., 84, 659-671.
[Churchich 1972] Churchich, J.E.; Dupourque, D. Dissociation of cystathionase (1972), Biochem. Biophys. Res. Commun., 46, 524-530.
[Bikel 1978] Bikel, I.; Pavlatos, T.N.; Livingston, D.M. Purification and subunit structure of mouse liver cystathionase (1978), Arch. Biochem. Biophys., 186, 168-174.
[Yamada 1984] Yamada, H.; Kanzaki, H.; Nagasawa, T. Synthesis of L-cystathionine by the gamma-replacement reaction of cystathionine gamma-lyase from Streptomyces phaeochromogenes (1984), J. Biotechnol., 1, 205-217.
[Smacchi 1998] Smacchi, E.; Gobbetti, M. Purification and characterization of cystathionine gamma-lyase from Lactobacillus fermentum DT41 (1998), FEMS Microbiol. Lett., 166, 197-202.
[Chu 1999] Chu, L.; Ebersole, J.L.; Kurzban, G.P.; Holt, S.C. Cystalysin, a 46-kDa L-cysteine desulfhydrase from Treponema denticola: biochemical and biophysical characterization (1999), Clin. Infect. Dis., 28, 442-450.
[Steegborn 1999] Steegborn, C.; Clausen, T.; Sondermann, P.; Jacob, U.; Worbs, M.; Marinkovic, S.; Huber, R.; Wahl, M.C. Kinetics and inhibition of recombinant human cystathionine gamma-lyase. Toward the rational control of transsulfuration (1999), J. Biol. Chem., 274, 12675-12684.
[Bruinenberg 1997] Bruinenberg, P.G.; de Roo, G.; Limsowtin, G.K.Y. Purification and characterization of cystathionine gamma-lyase from Lactococcus lactis subsp. cremonis SK11: possible role in flavor compound formation during cheese maturation (1997), Appl. Environ. Microbiol., 63, 561-566.
[Yamagata 1993] Yamagata, S.; D'Andrea, R.J.; Fujisaki, S.; Isaji, M.; Nakamura, K. Cloning and bacterial expression of the CYS3 gene encoding cystathionine gamma-lyase of Saccharomyces cerevisiae and the physicochemical and enzymatic properties of the protein (1993), J. Bacteriol., 175, 4800-4808.
[Nagasawa 1984] Nagasawa, T.; Kanzaki, H.; Yamada, H. Cystathionine gamma-lyase of Streptomyces phaeochromogenes. The occurrence of cystathionine gamma-lyase in filamentous bacteria and its purification and characterization (1984), J. Biol. Chem., 259, 10393-10403.
[Yoshida 2002a] Yoshida, Y.; Negishi, M.; Amano, A.; Oho, T.; Nakano, Y. Differences in the betaC-S lyase activities of viridans group streptococci (2002), Biochem. Biophys. Res. Commun., 300, 55-60.
[Messerschmidt 2003] Messerschmidt, A.; Worbs, M.; Steegborn, C.; Wahl, M.C.; Huber, R.; Laber, B.; Clausen, T. Determinants of enzymatic specificity in the Cys-Met-metabolism PLP-dependent enzymes family: crystal structure of cystathionine gamma-lyase from yeast and intrafamiliar structure comparison (2003), Biol. Chem., 384, 373-386.
[Dobric 2000] Dobric, N.; Limsowtin, G.K.; Hillier, A.J.; Dudman, N.P.; Davidson, B.E. Identification and characterization of a cystathionine beta/gamma-lyase from Lactococcus lactis ssp. cremoris MG1363 (2000), FEMS Microbiol. Lett., 182, 249-254.
[Wang 2003] Wang, J.; Hegele, R.A. Genomic basis of cystathioninuria (MIM 219500) revealed by multiple mutations in cystathionine gamma-lyase (CTH) (2003), Hum. Genet., 112, 404-408.
[De Angelis 2002] De Angelis, M.; Curtin, A.C.; McSweeney, P.L.; Faccia, M.; Gobbetti, M. Lactobacillus reuteri DSM 20016: purification and characterization of a cystathionine gamma-lyase and use as adjunct starter in cheesemaking (2002), J. Dairy Res., 69, 255-267.
[Barber 1999] Barber, T.; Triguero, A.; Martinez-Lopez, I.; Torres, L.; Garcia, C.; Miralles, V.J.; Vina, J.R. Elevated expression of liver gamma-cystathionase is required for the maintenance of lactation in rats (1999), J. Nutr., 129, 928-933.
[Yoshida 2002b] Yoshida, Y.; Nakano, Y.; Amano, A.; Yoshimura, M.; Fukamachi, H.; Oho, T.; Koga, T. lcd from Streptococcus anginosus encodes a C-S lyase with alpha,beta-elimination activity that degrades L-cysteine (2002), Microbiology, 148, 3961-3970.
[Yamagata 2004] Yamagata, S.; Akamatsu, T.; Iwama, T. Immobilization of Saccharomyces cerevisiae cystathionine gamma-lyase and application of the product to cystathionine synthesis (2004), Appl. Environ. Microbiol., 70, 3766-3768.
[Ishii 2004] Ishii, I.; Akahoshi, N.; Yu, X.N.; Kobayashi, Y.; Namekata, K.; Komaki, G.; Kimura, H. Murine cystathionine gamma-lyase: complete cDNA and genomic sequences, promoter activity, tissue distribution and developmental expression (2004), Biochem. J., 381, 113-123.
[Cellini 2005] Cellini, B.; Bertoldi, M.; Montioli, R.; Borri Voltattorni, C. Probing the role of Tyr 64 of Treponema denticola cystalysin by site-directed mutagenesis and kinetic studies (2005), Biochemistry, 44, 13970-13980.
[Okuno 2006] Okuno, T.; Ueno, H.; Nakamuro, K. Cystathionine gamma-lyase contributes to selenomethionine detoxification and cytosolic glutathione peroxidase biosynthesis in mouse liver (2006), Biol. Trace Elem. Res., 109, 155-171.
[Goto 2005] Goto, T.; Osada, Y.; Funatsu, H.; Sugiyama, H.; Takagi, S.; Mochizuki, A. Characterization of cystathionine g-lyase in the liver of rainbow trout Oncorhynchus mykiss (2005), Fish. Sci., 71, 245-247.
[Cellini 2004] Cellini, B.; Bertoldi, M.; Paiardini, A.; D'Aguanno, S.; Voltattorni, C.B. Site-directed mutagenesis provides insight into racemization and transamination of alanine catalyzed by Treponema denticola cystalysin (2004), J. Biol. Chem., 279, 36898-36905.
[Yang 2004] Yang, G.; Cao, K.; Wu, L.; Wang, R. Cystathionine gamma-lyase overexpression inhibits cell proliferation via a H2S-dependent modulation of ERK1/2 phosphorylation and p21Cip/WAK-1 (2004), J. Biol. Chem., 279, 49199-49205.
[Bloem 2004] Bloem, E.; Riemenschneider, A.; Volker, J.; Papenbrock, J.; Schmidt, A.; Salac, I.; Haneklaus, S.; Schnug, E. Sulphur supply and infection with Pyrenopeziza brassicae influence L-cysteine desulphydrase activity in Brassica napus L (2004), J. Exp. Bot., 55, 2305-2312.
[Hassan 2007] Hassan, S.S.; el-Baz, A.F.; Abd-Rabboh, H.S. A novel potentiometric biosensor for selective L-cysteine determination using L-cysteine-desulfhydrase producing Trichosporon jirovecii yeast cells coupled with sulfide electrode (2007), Anal. Chim. Acta, 602, 108-113.
[Gente 2007] Gente, S.; La Carbona, S.; Gueguen, M. Levels of cystathionine gamma lyase production by Geotrichum candidum in synthetic media and correlation with the presence of sulphur flavours in cheese (2007), Int. J. Food Microbiol., 114, 136-142.
[Pong 2007] Pong, W.W.; Stouracova, R.; Frank, N.; Kraus, J.P.; Eldred, W.D. Comparative localization of cystathionine beta-synthase and cystathionine gamma-lyase in retina: differences between amphibians and mammals (2007), J. Comp. Neurol., 505, 158-165.
[Ngo 2008] Ngo, P.T.; Kim, J.K.; Kim, H.; Jung, J.; Ahn, Y.J.; Kim, J.G.; Lee, B.M.; Kang, H.W.; Kang, L.W. Expression, crystallization and preliminary X-ray crystallographic analysis of XometC, a cystathionine gamma-lyase-like protein from Xanthomonas oryzae pv. oryzae (2008), Acta Crystallogr. Sect. F, 64, 750-753.
[Siebert 2008] Siebert, N.; Cantre, D.; Eipel, C.; Vollmar, B. H2S contributes to the hepatic arterial buffer response and mediates vasorelaxation of the hepatic artery via activation of K(ATP) channels (2008), Am. J. Physiol. Gastrointest. Liver Physiol., 295, G1266-G1273.
[Feng 2009] Feng, X.; Chen, Y.; Zhao, J.; Tang, C.; Jiang, Z.; Geng, B. Hydrogen sulfide from adipose tissue is a novel insulin resistance regulator (2009), Biochem. Biophys. Res. Commun., 380, 153-159.
[Zhu 2008] Zhu, W.; Lin, A.; Banerjee, R. Kinetic properties of polymorphic variants and pathogenic mutants in human cystathionine gamma-lyase (2008), Biochemistry, 47, 6226-6232.
[Monjok 2008] Monjok, E.M.; Kulkarni, K.H.; Kouamou, G.; McKoy, M.; Opere, C.A.; Bongmba, O.N.; Njie, Y.F.; Ohia, S.E. Inhibitory action of hydrogen sulfide on muscarinic receptor-induced contraction of isolated porcine irides (2008), Exp. Eye Res., 87, 612-616.
[Lo 2009] Lo, R.; Turner, M.S.; Barry, D.G.; Sreekumar, R.; Walsh, T.P.; Giffard, P.M. Cystathionine {gamma}-lyase is a component of cystine-mediated oxidative defense in Lactobacillus reuteri BR11 (2009), J. Bacteriol., 191, 1827-1837.
[Sun 2009] Sun, Q.; Collins, R.; Huang, S.; Holmberg-Schiavone, L.; Anand, G.S.; Tan, C.H.; van-den-Berg, S.; Deng, L.W.; Moore, P.K.; Karlberg, T.; Sivaraman, J. Structural basis for the inhibition mechanism of human cystathionine {gamma}-lyase, an enzyme responsible for the production of H2S (2009), J. Biol. Chem., 284, 3076-3085.
[Webb 2008] Webb, G.D.; Lim, L.H.; Oh, V.M.; Yeo, S.B.; Cheong, Y.P.; Ali, M.Y.; El Oakley, R.; Lee, C.N.; Wong, P.S.; Caleb, M.G.; Salto-Tellez, M.; Bhatia, M.; Chan, E.S.; Taylor, E.A.; Moore, P.K. Contractile and vasorelaxant effects of hydrogen sulfide and its biosynthesis in the human internal mammary artery (2008), J. Pharmacol. Exp. Ther., 324, 876-882.
[Wu 2009] Wu, L.; Yang, W.; Jia, X.; Yang, G.; Duridanova, D.; Cao, K.; Wang, R. Pancreatic islet overproduction of H2S and suppressed insulin release in Zucker diabetic rats (2009), Lab. Invest., 89, 59-67.
[Tamizhselvi 2008] Tamizhselvi, R.; Moore, P.K.; Bhatia, M. Inhibition of hydrogen sulfide synthesis attenuates chemokine production and protects mice against acute pancreatitis and associated lung injury (2008), Pancreas, 36, e24-e31.
[Patel 2009] Patel, P.; Vatish, M.; Heptinstall, J.; Wang, R.; Carson, R.J. The endogenous production of hydrogen sulphide in intrauterine tissues (2009), Reprod. Biol. Endocrinol., 7, 10.
[Yang 2008] Yang, G.; Wu, L.; Jiang, B.; Yang, W.; Qi, J.; Cao, K.; Meng, Q.; Mustafa, A.K.; Mu, W.; Zhang, S.; Snyder, S.H.; Wang, R. H2S as a physiologic vasorelaxant: hypertension in mice with deletion of cystathionine gamma-lyase (2008), Science, 322, 587-590.
[Li 2008b] Li, L.; Whiteman, M.; Moore, P.K. Dexamethasone inhibits lipopolysacharide-induced hydrogen sulfide biosynthesis in intact cells and in an animal model of endotoxic shock (2008), J. Cell. Mol. Med., 13, 2684-2692.
[Farsi 2009] Farsi, A.; Lodha, P.H.; Skanes, J.E.; Los, H.; Kalidindi, N.; Aitken, S.M. Interconversion of a pair of active-site residues in Escherichia coli cystathionine gamma-synthase, E. coli cystathionine beta-lyase, and Saccharomyces cerevisiae cystathionine gamma-lyase and development of tools for the investigation of their mechanisms (2009), Biochem. Cell Biol., 87, 445-457.
[Zhu 2010] Zhu, X.Y.; Liu, S.J.; Liu, Y.J.; Wang, S.; Ni, X. Glucocorticoids suppress cystathionine gamma-lyase expression and H2S production in lipopolysaccharide-treated macrophages (2010), Cell. Mol. Life Sci., 67, 1119-1132.
[Irmler 2009] Irmler, S.; Schäfer, H.; Beisert, B.; Rauhut, D.; Berthoud, H. Identification and characterization of a strain-dependent cystathionine beta/gamma-lyase in Lactobacillus casei potentially involved in cysteine biosynthesis (2009), FEMS Microbiol. Lett., 295, 67-76.
[Chiku 2009] Chiku, T.; Padovani, D.; Zhu, W.; Singh, S.; Vitvitsky, V.; Banerjee, R. H2S biogenesis by human cystathionine gamma-lyase leads to the novel sulfur metabolites lanthionine and homolanthionine and is responsive to the grade of hyperhomocysteinemia (2009), J. Biol. Chem., 284, 11601-11612.
[Huang 2009] Huang, S.; Chua, J.H.; Yew, W.S.; Sivaraman, J.; Moore, P.K.; Tan, C.H.; Deng, L.W. Site-directed mutagenesis on human cystathionine-gamma-lyase reveals insights into the modulation of H2S production (2009), J. Mol. Biol., 396, 708-718.
[Srilatha 2009] Srilatha, B.; Hu, L.; Adaikan, G.P.; Moore, P.K. Initial characterization of hydrogen sulfide effects in female sexual function (2009), J. Sex Med., 6, 1875-1884.
[Kraus 2009] Kraus, J.P.; Hasek, J.; Kozich, V.; Collard, R.; Venezia, S.; Janosíková, B.; Wang, J.; Stabler, S.P.; Allen, R.; Jakobs, C.; Finn, C.T.; Chien, Y.H.; Hwu, W.L.; Hegele, R.A.; Mudd, S.H. Cystathionine gamma-lyase: Clinical, metabolic, genetic, and structural studies (2009), Mol. Genet. Metab., 97, 250-259.
[Lee 2009b] Lee, M.; Schwab, C.; Yu, S.; McGeer, E.; McGeer, P.L. Astrocytes produce the antiinflammatory and neuroprotective agent hydrogen sulfide (2009), Neurobiol. Aging, 30, 1523-1534.
[Taniguchi 2009] Taniguchi, E.; Matsunami, M.; Kimura, T.; Yonezawa, D.; Ishiki, T.; Sekiguchi, F.; Nishikawa, H.,; Maeda, Y.; Ishikura, H.; Kawabata, A. Rhodanese, but not cystathionine-gamma-lyase, is associated with dextran sulfate sodium-evoked colitis in mice: a sign of impaired colonic sulfide detoxification? (2009), Toxicology, 264, 96-103.
[Roy 2012] Roy, A.; Khan, A.H.; Islam, M.T.; Prieto, M.C.; Majid, D.S. Interdependency of cystathione gamma-lyase and cystathione beta-synthase in hydrogen sulfide-induced blood pressure regulation in rats (2012), Am. J. Hypertens., 25, 74-81.
[Knoll 2011] Knoll, C.; du Toit, M.; Schnell, S.; Rauhut, D.; Irmler, S. Cloning and characterisation of a cystathionine beta/gamma-lyase from two Oenococcus oeni oenological strains (2011), Appl. Microbiol. Biotechnol., 89, 1051-1060.
[You 2011] You, X.J.; Xu, C.; Lu, J.Q.; Zhu, X.Y.; Gao, L.; Cui, X.R.; Li, Y.; Gu, H.; Ni, X. Expression of cystathionine beta-synthase and cystathionine gamma-lyase in human pregnant myometrium and their roles in the control of uterine contractility (2011), PLoS ONE, 6, e23788.
[Bridges 2012] Bridges, C.C.; Krasnikov, B.F.; Joshee, L.; Pinto, J.T.; Hallen, A.; Li, J.; Zalups, R.K.; Cooper, A.J. New insights into the metabolism of organomercury compounds: mercury-containing cysteine S-conjugates are substrates of human glutamine transaminase K and potent inactivators of cystathionine gamma-lyase (2012), Arch. Biochem. Biophys., 517, 20-29.
[Jin 2011] Jin, Z.; Shen, J.; Qiao, Z.; Yang, G.; Wang, R.; Pei, Y. Hydrogen sulfide improves drought resistance in Arabidopsis thaliana (2011), Biochem. Biophys. Res. Commun., 414, 481-486.
[Lee 2014] Lee, Z.W.; Low, Y.L.; Huang, S.; Wang, T.; Deng, L.W. The cystathionine beta-lyase/hydrogen sulfide system maintains cellular glutathione status (2014), Biochem. J., 460, 425-435.
[Hopwood 2014] Hopwood, E.M.; Ahmed, D.; Aitken, S.M. A role for glutamate-333 of Saccharomyces cerevisiae cystathionine gamma-lyase as a determinant of specificity (2014), Biochim. Biophys. Acta, 1844, 465-472.
[Reveal 2012] Reveal, B.S.; Paietta, J.V. Analysis of the sulfur-regulated control of the cystathionine gamma-lyase gene of Neurospora crassa (2012), BMC Res. Notes, 5, 339.
[Asimakopoulou 2013] Asimakopoulou, A.; Panopoulos, P.; Chasapis, C.T.; Coletta, C.; Zhou, Z.; Cirino, G.; Giannis, A.; Szabo, C.; Spyroulias, G.A.; Papapetropoulos, A. Selectivity of commonly used pharmacological inhibitors for cystathionine beta synthase (CBS) and cystathionine gamma lyase (CSE) (2013), Br. J. Pharmacol., 169, 922-932.
[Manna 2014] Manna, P.; Gungor, N.; McVie, R.; Jain, S.K. Decreased cystathionine-gamma-lyase (CSE) activity in livers of type 1 diabetic rats and peripheral blood mononuclear cells (PBMC) of type 1 diabetic patients (2014), J. Biol. Chem., 289, 11767-11778.
[Giordana 2014] Giordana, L.; Mantilla, B.S.; Santana, M.; Silber, A.M.; Nowicki, C. Cystathionine gamma-lyase, an enzyme related to the reverse transsulfuration pathway, is functional in Leishmania spp. (2014), J. Eukaryot. Microbiol., 61, 204-213.
[Leucker 2017] Leucker, T.M.; Nomura, Y.; Kim, J.H.; Bhatta, A.; Wang, V.; Wecker, A.; Jandu, S.; Santhanam, L.; Berkowitz, D.; Romer, L.; Pandey, D. Cystathionine gamma-lyase protects vascular endothelium a role for inhibition of histone deacetylase 6 (2017), Am. J. Physiol. Heart Circ. Physiol., 312, H711-H720 .
[Yan 2017] Yan, W.; Stone, E.; Zhang, Y.J. Structural snapshots of an engineered cystathionine-gamma-lyase reveal the critical role of electrostatic interactions in the active site (2017), Biochemistry, 56, 876-885 .
[El-Sayed 2015a] El-Sayed, A.S.; Abdel-Azeim, S.; Ibrahim, H.M.; Yassin, M.A.; Abdel-Ghany, S.E.; Esener, S.; Ali, G.S. Biochemical stability and molecular dynamic characterization of Aspergillus fumigatus cystathionine gamma-lyase in response to various reaction effectors (2015), Enzyme Microb. Technol., 81, 31-46 .
[Maresi 2018] Maresi, E.; Janson, G.; Fruncillo, S.; Paiardini, A.; Vallone, R.; Dominici, P.; Astegno, A. Functional characterization and structure-guided mutational analysis of the transsulfuration enzyme cystathionine gamma-lyase from Toxoplasma gondii (2018), Int. J. Mol. Sci., 19, 2111 .
[El-Sayed 2015b] El-Sayed, A.S.; Yassin, M.A.; Khalaf, S.A.; El-Batrik, M.; Ali, G.S.; Esener, S. Biochemical and pharmacokinetic properties of PEGylated cystathionine gamma-lyase from Aspergillus carneus KF723837 (2015), J. Mol. Microbiol. Biotechnol., 25, 301-310 .
[Araki 2023] Araki, S.; Takata, T.; Ono, K.; Sawa, T.; Kasamatsu, S.; Ihara, H.; Kumagai, Y.; Akaike, T.; Watanabe, Y.; Tsuchiya, Y. Cystathionine gamma-lyase self-inactivates by polysulfidation during cystine metabolism (2023), Int. J. Mol. Sci., 24, 9982.